Reaction: 1-octadec-9-enoyl-sn-glycerol 3-phosphate (MNXM145555) + Triacylglycerol (16:0/18:1(9Z)/18:1(11Z)) (MNXM728757) = 1,2-Diacyl-sn-glycerol (1-hexadecanoyl,2-(9Z)-octadecenoyl, 16:0/18:1(9Z)) (MNXM145574) + 1-(9Z)-octadecenoyl,2-(11Z)-octadecenoyl-sn-glycerol 3-phosphate (MNXM145697)
Not balanced or not checked.
Compounds:
- 1-octadec-9-enoyl-sn-glycerol 3-phosphate (MNXM145555; biggM:1odec9eg3p)
- Triacylglycerol (16:0/18:1(9Z)/18:1(11Z)) (MNXM728757; seedM:cpd30571)
- 1,2-Diacyl-sn-glycerol (1-hexadecanoyl,2-(9Z)-octadecenoyl, 16:0/18:1(9Z)) (MNXM145574; biggM:12dgr1601819Z)
- 1-(9Z)-octadecenoyl,2-(11Z)-octadecenoyl-sn-glycerol 3-phosphate (MNXM145697; biggM:pa1819Z18111Z)

The same reaction in each source database:
- ModelSEED: 1,2-Diacyl-sn-glycerol (1-hexadecanoyl,2-(9Z)-octadecenoyl, 16:0/18:1(9Z)) + 1-(9Z)-octadecenoyl,2-(11Z)-octadecenoyl-sn-glycerol 3-phosphate = 1-octadec-9-enoyl-sn-glycerol 3-phosphate + Triacylglycerol (16:0/18:1(9Z)/18:1(11Z))

Names: phospholipid: diacylglycerol acyltransferase (18:1(11Z)); R_PLDAGAT1601819Z18111Z3

Source identifiers: ModelSEED rxn35034
MetaNetX MNXR180793
